NAD+ + L-Glutamic acid + H2O = NADH + 2-Oxo-glutaric acid + NH3 ( Arginine and Proline metabolism )

Organism: Homo sapiens
Source: INOH (Pathway Commons 12)

Steps:

Step 1: Oxidation/reduction
H2O + L-Glutamic acid + NAD+ <=> NADH + 2-Oxo-glutaric acid + NH3
Location: cell
Catalyst: GLUD1 | GLUD2

Participating genes (2): GLUD1, GLUD2